Regulon: DVU0804 regulon
Species: Desulfovibrio vulgaris str. Miyazaki F
Database: RegPrecise 3
Regulator family: Fis
Regulator locus tag: DvMF_2843
Regulog: DVU0804 - Desulfovibrionales
Regulator type: Transcription factor
Size: 2 genes in 1 operons
Method: comparative genomics reconstruction; positions are relative to the first gene's start codon

Regulated operons:
Operon DvMF_2842-DvMF_2841
  Site: GTAATCCGTAATATTAC at -155 (score 5)
  DvMF_2842: hypothetical protein
  DvMF_2841: Chemotaxis protein CheYI, putative
